iECED1_1282: Transport Outer Membrane Porin
Organism: Escherichia coli ED1a
18 reactions and 3 genes.

- Salmochelin-SX [extracellular space] ⇌ Salmochelin-SX [periplasm]. Salmochelin SX via diffusion extracellular to periplasm, encoded by phoE or ompC.
- Aminoimidazole-riboside [extracellular space] ⇌ Aminoimidazole-riboside [periplasm]. Aminoimidazole riboside transport via diffusion extracellular to periplasm, encoded by phoE or ompC.
- Isocitrate [extracellular space] ⇌ Isocitrate [periplasm]. Citrate transport via diffusion extracellular to periplasm, encoded by phoE or ompC.
- L Cystine [extracellular space] ⇌ L Cystine [periplasm]. L cystine transport via diffusion extracellular to periplasm, encoded by phoE or ompC.
- 2-Aminoethylphosphonate [extracellular space] ⇌ 2-Aminoethylphosphonate [periplasm]. AEP transport via diffusion extracellular to periplasm, encoded by phoE or ompC.
- Oxaloacetate [extracellular space] ⇌ Oxaloacetate [periplasm]. Oxaloacetate transport via diffusion extracellular to periplasm (EC 5.3.2.2), encoded by phoE or ompC.
- Tetrathionate [extracellular space] ⇌ Tetrathionate [periplasm]. Tetrathionate transport via diffusion extracellular to periplasm, encoded by phoE or ompC.
- D-Glycerate 2-phosphate [extracellular space] ⇌ D-Glycerate 2-phosphate [periplasm]. D Glycerate 2 phosphate transport via diffusion extracellular to periplasm, encoded by phoE or ompC.
- Formamide [extracellular space] ⇌ Formamide [periplasm]. Formamide transport via diffusion extracellular to periplasm, encoded by phoE or ompC.
- D-Tagatose [extracellular space] ⇌ D-Tagatose [periplasm]. D Tagatose transport via diffusion extracellular to periplasm, encoded by phoE or ompC.
- Cis-Aconitate [extracellular space] ⇌ Cis-Aconitate [periplasm]. Cisaconitat transport via diffusion extracellular to periplasm, encoded by phoE or ompC.
- Cellobiose [extracellular space] ⇌ Cellobiose [periplasm]. Cellobiose transport transport via diffusion extracellular to periplasm, encoded by phoE or ompF or ompC.
- Raffinose [extracellular space] ⇌ Raffinose [periplasm]. Raffinose transport transport via diffusion extracellular to periplasm, encoded by phoE or ompF or ompC.
- 3 Hydroxyphenylacetic acid [extracellular space] ⇌ 3 Hydroxyphenylacetic acid [periplasm]. 3 hydroxyphenylacetic acid transport via diffusion extracellular to periplasm, encoded by phoE or ompF or ompC.
- D Galactosamine [extracellular space] ⇌ D Galactosamine [periplasm]. D Galactosamine transport transport via diffusion extracellular to periplasm, encoded by phoE or ompF or ompC.
- Salicin [extracellular space] ⇌ Salicin [periplasm]. Salicin transport transport via diffusion extracellular to periplasm, encoded by phoE or ompF or ompC.
- Deoxyribose [extracellular space] ⇌ Deoxyribose [periplasm]. Deoxyribose transport via diffusion extracellular to periplasm, encoded by phoE or ompC.
- 3-Phospho-D-glycerate [extracellular space] ⇌ 3-Phospho-D-glycerate [periplasm]. 3 Phospho D glycerate transport via diffusion extracellular to periplasm, encoded by phoE or ompC.

Genes: phoE, ompC, ompF